Reaction: H2O + Cystathionine <-> Pyruvate + NH3 + L-Homocysteine (SABIO-RK)

Bacillus subtilis: dimethylpropiothetin dethiomethylase (EC 4.4.1.3), metC (O31632). Source: The PatB protein of Bacillus subtilis is a C-S-lyase (PMID 15760717).
  Cystathionine + H2O => Pyruvate + NH3 + L-Homocysteine; cofactor Pyridoxal phosphate; rate law Michaelis-Menten; recombinant; pH 9, 30 °C; Km(Cystathionine) 0.00064 M, concentration(Cystathionine) 3e-05 to 0.002 M, concentration(Pyridoxal phosphate) 2e-05 M
Bacillus subtilis: dimethylpropiothetin dethiomethylase (EC 4.4.1.3), patB (Q08432). Source: The PatB protein of Bacillus subtilis is a C-S-lyase (PMID 15760717).
  Cystathionine + H2O => NH3 + L-Homocysteine + Pyruvate; cofactor Pyridoxal phosphate; rate law Michaelis-Menten; recombinant; pH 9, 30 °C; concentration(Pyridoxal phosphate) 2e-05 M, concentration(Cystathionine) 3e-05 to 0.002 M, Km(Cystathionine) 0.00162 M
Streptococcus anginosus: cystathionine gamma-lyase (EC 4.4.1.1), lcd (Q8L0M8). Source: lcd from Streptococcus anginosus encodes a C-S lyase with alpha,beta-elimination activity that degrades L-cysteine (PMID 12480900).
  Cystathionine + H2O => NH3 + Pyruvate + L-Homocysteine; cofactor Pyridoxal phosphate; rate law Michaelis-Menten; recombinant; pH 8, 37 °C; concentration(Pyridoxal phosphate) 1e-05 M, Km(Cystathionine) 0.00327 M, Vmax 0.00875 mol s^-1 g^-1, concentration(unknown compound) 0.000223 mg/ml